Chondroitin sulfate and HS biosynthesis
Neuroendocrine Tumors Show Altered Expression of Chondroitin Sulfate, Glypican 1, Glypican 5, and Syndecan 2 Depending on Their Differentiation Grade. Olivia García-Suárez, et al. Front Oncol. 2014;4:15. PMC3917325, Figure 1

Chondroitin sulfate and HS biosynthesis. Biosynthesis begins with the addition of a xylose to specific serine residues acceptor of a PG core protein. Subsequently, the biosynthesis continues with the stepwise addition of two galactose units, and a GlcA. HS chain extension requires the subsequent transference of a GlcNAc residue, while the addition of a GalNAc directs the pathway toward the biosynthesis of CS. Sites of action of the enzymes involved in the initiation of the synthesis of GAG chains and in the modification of the CS disaccharide unit are indicated.

Possible Homo sapiens genes, matched automatically to the figure's text: EXTL2, EXTL3, B3GAT1, B3GAT2, B3GAT3, B4GALT7, B3GALT6, XYLT1, FAM20B, CSGALNACT1, XYLT2, CSGALNACT2, CHST11, CHST12, CHST13, CHST14, CHST3, CHST7, CHST15, DSE, UST, CHSY1, CHPF, CHSY3
